Ethylene oxide + CoA + NAD+ <=> Acetyl-CoA + NADH + H+
KEGG reaction R05351

Equation:
Ethylene oxide + CoA + NAD+ <=> Acetyl-CoA + NADH + H+

Compounds:
NAD+ (C00003, C21H28N7O14P2)
NADH (C00004, C21H29N7O14P2)
CoA (C00010, C21H36N7O16P3S)
Acetyl-CoA (C00024, C23H38N7O17P3S)
H+ (C00080, H)
Ethylene oxide (C06548, C2H4O)

Substrate-product pairs:
NAD+ / NADH (RC00001)
CoA / Acetyl-CoA (RC00004)
Acetyl-CoA / Ethylene oxide (RC01334)

Pathways:
Chloroalkane and chloroalkene degradation (map00625)
Metabolic pathways (map01100)

Enzymes:
(EC 1.1.1.-)

Comment:
epoxide dehydrogenase
